Curated chemical-gene interactions, Comparative Toxicogenomics Database
Organism: Homo sapiens

The compound results in increased expression of mRNA:
- ABCB1, ABCC2, ABCG2 (PMID 24464585)
- CYP26A1, RARB, RARG (PMID 15589975)
- CYP2B10, MEG3, MEG8 (PMID 28541575)
- CYP19A1 (PMID 16996190)

The compound results in increased activity of protein:
- ESR1, ESR2 (PMID 15064155)
- CYP19A1 (PMID 16996190)
- NR1I2 (PMID 12417264)
- NR1I3 (PMID 28927721)

The compound results in decreased activity of protein:
- ABCC2, ABCG2, SLC22A1 (PMID 24464585)
- ESRRA (PMID 10493499)

The compound results in increased expression of protein:
- CYP2B10, CYP3A11 (PMID 28541575)
- CYP2B6, CYP3A4 (PMID 15548381)

The compound results in decreased expression of protein:
- ALDH6A1 (PMID 28541575)
- RB1 (PMID 10048758)

The compound binds to protein:
- RARB, RARG (PMID 15589975)

The compound results in increased activity of protein mutant form:
- ESR1 (PMID 17141713)

The compound results in increased expression of mRNA alternative form:
- RTL1 (PMID 28541575)

The compound results in decreased expression of mRNA:
- SLC10A1 (PMID 24464585)

Interactions in context:
- the compound inhibits the reaction [Dihydrotestosterone results in increased activity of AR protein] (PMID 26022396)
- [DDT analog co-treated with Hexachlorocyclohexane analog co-treated with Chlorobenzenes co-treated with Mirex co-treated with Polychlorinated Biphenyls co-treated with the compound co-treated with Toxaphene co-treated with Hydrocarbons, Chlorinated] inhibits the reaction [Dihydrotestosterone results in increased expression of AR mRNA] (PMID 21295777)
- Dihydrotestosterone inhibits the reaction [the compound results in increased activity of AR protein] (PMID 15064155)
- the compound inhibits the reaction [Dinoprostone results in increased expression of CYP19A1 mRNA] (PMID 20351196)
- the compound inhibits the reaction [Dinoprostone results in increased expression of CYP19A1 protein] (PMID 20351196)
- AGN 193109 inhibits the reaction [the compound results in increased expression of CYP26A1 mRNA] (PMID 15589975)
- the compound promotes the reaction [NR1I2 protein results in increased expression of CYP3A4 mRNA] (PMID 12417264)
- the compound inhibits the reaction [EGF protein binds to EGFR protein] (PMID 29329451)
- the compound inhibits the reaction [EGF protein results in increased phosphorylation of EGFR protein] (PMID 29329451)
- the compound inhibits the reaction [EGF protein results in increased phosphorylation of MAPK1 protein] (PMID 29329451)
- the compound inhibits the reaction [EGF protein results in increased phosphorylation of MAPK3 protein] (PMID 29329451)
- [DDT analog co-treated with Hexachlorocyclohexane analog co-treated with Chlorobenzenes co-treated with Mirex co-treated with Polychlorinated Biphenyls co-treated with the compound co-treated with Toxaphene co-treated with Aldrin co-treated with Dieldrin] results in increased expression of ESR1 mRNA (PMID 21295777)
- [Dieldrin co-treated with the compound] inhibits the reaction [Estradiol binds to ESR1 protein] (PMID 9168004)
- [Toxaphene co-treated with the compound] inhibits the reaction [Estradiol binds to ESR1 protein] (PMID 9168004)
- [Toxaphene co-treated with Dieldrin co-treated with the compound] inhibits the reaction [Estradiol binds to ESR1 protein] (PMID 9168004)
- the compound binds to and results in increased activity of ESR2 protein (PMID 16626760)
- the compound binds to and results in decreased activity of ESRRA protein (PMID 11850205, 15955695)
- the compound binds to and results in increased activity of NR1I2 protein (PMID 16054614, 21115097)
- the compound inhibits the reaction [16 alpha-ethyl-21-hydroxy-19-nor-4-pregnene-3,20-dione results in increased activity of PGR protein] (PMID 26022396)
- the compound inhibits the reaction [4-(5,6,7,8-tetrahydro-5,5,8,8-tetramethyl-2-anthracenyl)benzoic acid binds to RARB protein] (PMID 15589975)
- the compound inhibits the reaction [4-(5,6,7,8-tetrahydro-5,5,8,8-tetramethyl-2-anthracenyl)benzoic acid binds to RARG protein] (PMID 15589975)

Effects on cell and tissue processes:
- the compound results in decreased cellular metabolic process, in Motor Neurons, Human Embryonic Stem Cells, Cells, Cultured (PMID 36511510)
- the compound inhibits the reaction [EGF protein results in increased epidermal growth factor receptor signaling pathway], in Cell Line, Tumor (PMID 29329451)
- the compound results in increased negative regulation of DNA-binding transcription factor activity, in Osteoblasts, Cell Line, Tumor (PMID 26022396)
- [the compound results in increased negative regulation of DNA-binding transcription factor activity] which results in decreased susceptibility to Dihydrotestosterone, in Osteoblasts, Cell Line, Tumor (PMID 26022396)
- the compound inhibits the reaction [EGF protein results in increased positive regulation of ERK1 and ERK2 cascade], in Cell Line, Tumor (PMID 29329451)
- the compound results in increased positive regulation of intracellular estrogen receptor signaling pathway, in Osteoblasts, Cell Line, Tumor (PMID 26022396)
- the compound results in decreased progesterone receptor signaling pathway, in Osteoblasts, Cell Line, Tumor (PMID 26022396)
- [the compound results in decreased progesterone receptor signaling pathway] which results in decreased susceptibility to 16 alpha-ethyl-21-hydroxy-19-nor-4-pregnene-3,20-dione, in Osteoblasts, Cell Line, Tumor (PMID 26022396)
- the compound inhibits the reaction [EGF protein results in increased receptor-mediated endocytosis], in Cell Line, Tumor (PMID 29329451)
- the compound affects regulation of action potential, in Motor Neurons, Human Embryonic Stem Cells, Cells, Cultured (PMID 36511510)
- the compound affects regulation of resting membrane potential, in Motor Neurons, Human Embryonic Stem Cells, Cells, Cultured (PMID 36511510)
- the compound results in decreased voltage-gated potassium channel activity, in Motor Neurons, Human Embryonic Stem Cells, Cells, Cultured (PMID 36511510)

Compound: Chlordan (MeSH D002706)
